Proposed Model of the GSH- and IAN-Dependent Camalexin Biosynthetic Pathway
Glutathione-Indole-3-Acetonitrile Is Required for Camalexin Biosynthesis in Arabidopsis thaliana. Tongbing Su, et al. Plant Cell. 2011 Jan;23(1):364-380. PMC3051237, F11

Text mining of the figure suggests these Homo sapiens genes: GGT1, TYRP1
